MNXR132548: unspecific monooxygenase

Reaction: Fenthion-sulfoxide (MNXM164767) + H(+) (MNXM1) + O2 (MNXM735438) + NADPH (MNXM738702) = Fenthion-sulfone (MNXM167734) + NADP(+) (MNXM5) + H2O (WATER)
Mass and charge balanced.
Compounds:
- Fenthion-sulfoxide (MNXM164767; sabiorkM:29739), C10H15O4PS2, charge 0, SMILES COP(=S)(OC)OC1=CC(C)=C(S(C)=O)C=C1
- H(+) (MNXM1; mnx:PROTON), H, charge 1, SMILES [H+]
- O2 (MNXM735438; chebi:15379), O2, charge 0, SMILES O=O
- NADPH (MNXM738702; chebi:57783), C21H26N7O17P3, charge -4, SMILES NC(=O)C1=CN([C@@H]2O[C@H](COP(=O)([O-])OP(=O)([O-])OC[C@H]3O[C@@H](N4C=NC5=C4N=CN=C5N)[C@H](OP(=O)([O-])[O-])[C@@H]3O)[C@@H](O)[C@H]2O)C=CC1
- Fenthion-sulfone (MNXM167734; sabiorkM:29741), C10H15O5PS2, charge 0, SMILES COP(=S)(OC)OC1=CC(C)=C(S(C)(=O)=O)C=C1
- NADP(+) (MNXM5; chebi:58349), C21H25N7O17P3, charge -3, SMILES NC(=O)C1=CC=C[N+]([C@@H]2O[C@H](COP(=O)([O-])OP(=O)([O-])OC[C@H]3O[C@@H](N4C=NC5=C4N=CN=C5N)[C@H](OP(=O)([O-])[O-])[C@@H]3O)[C@@H](O)[C@H]2O)=C1
- H2O (WATER; mnx:WATER), H2O, charge 0, SMILES [H]O[H]
EC numbers: 1.14.14.1 (unspecific monooxygenase)

The same reaction in each source database:
- SABIO-RK 14021: H+ + NADPH + O2 + Fenthion-sulfoxide = H2O + NADP+ + Fenthion-sulfone
